Increased Muscarinic Acetylcholine Receptors leads to Occurrence, Focal Seizure
Key event relationship 1889, AOP-Wiki
Upstream event: Increased Muscarinic Acetylcholine Receptors
Downstream event: Occurrence, Focal Seizure

Taxa (evidence): mouse (high), rat (high), guinea pig (moderate)
Life stages: All life stages (high)
Sex: Unspecific (high)

Part of:
- Acetylcholinesterase Inhibition Leading to Neurodegeneration (AOP 281)

Description:
Muscarinic receptors are metabotropic, affecting a target enzyme which typically sends secondary messenger signals (Kandel et al., 2013). Pharmacological evidence indicates the mAChR M1 subtype modulates the M current in sympathetic ganglion neurons. In mice, M1 agonists suppress the M current and results in membrane depolarization that leads to focal seizures (Hamilton et al., 1997). Seizures occurring through the M1 muscarinic receptor have been observed to start at 5-15 minutes after exposure in rats and guinea pigs (Miller, 2015, Sparenborg et al., 1992).

Evidence collection:
Evidence was collected in multiple ways: literature searches of external databases, review of related KEs and KERS in the AOPWiki, and consultation with experts. Extensive literature searches were conducted in Scopus, Pubmed, and Google Scholar using keywords applicable to each KE, with an initial focus on zebrafish data to then focusing on rat data. Related KEs and KERs in the AOPWiki were also reviewed for relevant evidence and their sources. The “snowball method” was used to find additional articles, i.e., relevant citations within an article were obtained if they provided additional evidence. EndNote reference managing software was used to store results from the literature searches and when possible, a pdf of the manuscript was attached to each record. Papers were reviewed and categorized by whether they contained data to support one or more parts of the AOP. An Excel spreadsheet was used to record reviewed papers and any information worth noting.

Biological plausibility:
M1 Muscarinic receptors are modulators of M-current potassium channel activity (Marrion, 1997). Blocking the M-current through the M1 receptor contributes to cell depolarization, which then leads to the start of epileptiform activity (Greget et al., 2016). The use of muscarinic agonists is well established and often used in animal models of epilepsy and include compounds such as pilocarpine and carbachol (Curia et al., 2008, Turski et al., 1983). It has been suggested that seizures initiated through M1 receptor activation occur when the ratio between glutamatergic and GABAergic activity reaches a threshold (Miller, 2015).

Empirical evidence:
- Investigations into receptors involved in cholinergic seizures have found that pre-treatment with the selective M1 antagonist pirenzepine abolished seizures in 91% of the rats tested. The drugs mecamylamine, a nicotinic antagonist, and methoctramine, a M1 receptor antagonist, did not significantly affect seizure activity (Cruickshank et al., 1994).
- Muscarinic antagonists were effective in lessening the seizure activity in guinea pig hippocampal slices (Harrison et al., 2004).
- M1- deficient mice neurons lacked the modulation of M-current caused by muscarinic agonists that is shown in wild-type mice. The mice lacking M1 receptors are also resistant to pilocarpine-induced seizures (Hamilton et al., 1997).
- In a rat study, pretreatment with atropine, a mAChR antagonist, was able to prevent cholinergic symptoms such as convulsions and acute mortality following an injection of physostigmine, a reversible AChE inhibitor (Davis and Hatoum, 1980).

Uncertainties and inconsistencies:
Experiments blocking the M2 subtype have not led to a decrease in seizures from acetylcholinesterase inhibitors, only the antagonist for M1 subtype decreased seizure activity (Cruickshank et al., 1994). This demonstrates that the M1 subtype is vital for muscarinic receptor caused seizures. Many studies have noted that delaying administration of M1 antagonist, even for just a short amount of time after exposure, does not halt status epilepticus development (Miller, 2015). This indicates that M1 receptors are not responsible for maintaining seizure activity, they are only responsible for the initial phase (Hamilton et al., 1997). The secondary generalization of the focal seizure is continued by some other mechanism.

Quantitative understanding:
The papers in the table below present EEG data from timepoint 0 onwards through injection of seizure-inducing compounds. Focal seizures can be seen to occur in EEG where there is activity localized between a set or sets of electrodes while normal activity continues in the remaining electrodes (Britton et al., 2016). Additionally, the full spectrum of the EEG is not published, and one would need to contact the author.
Table 1. Summary of available quantitative data describing responses of focal seizure to mAChR activation. CHO = Chinese hamster ovary, DFP = diisopropylfluorophosphate, EEG = electroencephalogram; GABA = gamma-aminobutyric acid; Glu = glutamate.
Upstream Muscarinic Receptor Activation | Downstream Focal Seizure | Brief Summary | Species / Model | Reference | |
|
Pilocarpine (10 mM) through microdialysis cannula in the hippocampus | EEG activity (ECoG). Seizure severity score over time. | Induced seizure activity through intrahippocampal administration of pilocarpine and monitored EEG activity. Additionally measured various neurotransmitter concentrations including Glu and GABA. | Male albino Wistar rats (270-320g) | Meurs et al. (2008) | |
Pilocarpine (240 mg/kg; 280mg/kg; 320 mg/kg) IP | EEG activity (surface electrodes on skull) | Induced seizure activity through pilocarpine (ip) and measured EEG activity. An additional experiment performed involving injection of methylscopolamine (1 mg/kg) before injection of 320 mg/kg pilocarpine. | Adult male Sprague-Dawley rats (225-250g) | Tetz et al. (2006) | |
Pilocarpine (2 doses of 20 mg/kg, i.p., per 30 min) | EEG (intracranial). Seizure stages over time. | Induced seizure activity through pilocarpine injection. Monitored EEG activity for 24 hrs from injection time and onwards. Additionally compared activity to DFP and soman injection models. | Young adult male Sprague-Dawley rats (250-300g) | Reddy et al. (2021) | |
Pilocarpine (for M3 mAchR) (k_on = 4.47 ± 0.53 × 10^5 M^-1 min^-1 k_off = 15.3 ± 2.3 min^-1 t_1/2 = 3.0 ± 0.4 s) | NA | Activity and binding data for pilocarpine through a competitive binding assay with l-[N-methyl]-[3H]scopolamine methyl chloride, for M3 mAChRs. | CHO cells transfected with human M3 mAChR | Sykes et al. (2009) | |
Acetylcholine | Electrophysiological response of CA1 neuron to mAChR activation | Computational model of a CA1 pyramidal neuron that incorporates mAChR activation through acetylcholine application, intracellular calcium dynamics, and its electrophysiological response. They provide the kinetics in response to acetylcholine application and provide the associated kinetic rate constants. | Computational model | Mergenthal et al. (2020) | |

Taxonomic applicability:
M1 activation leading to focal seizure activity appears in many different species, both genders, and at various life stages. Specific experiments are listed under the empirical evidence above.

References:
Britton, J. W., Frey, L. C., Hopp, J. L., Korb, P., Koubeissi, M. Z., Lievens, W. E., Pestana-Knight, E. M. & St. Louis, E. K. 2016. In: ST. LOUIS, E. K. & FREY, L. C. (eds.) Electroencephalography (EEG): An Introductory Text and Atlas of Normal and Abnormal Findings in Adults, Children, and Infants. Chicago: American Epilepsy Society Copyright ©2016 by American Epilepsy Society.
Cruickshank, J. W., Brudzynski, S. M. & McLachlan, R. S. 1994. Involvement of M1 muscarinic receptors in the initiation of cholinergically induced epileptic seizures in the rat brain. Brain Research, 643, 125-129. DOI: 10.1016/0006-8993(94)90017-5.
Curia, G., Longo, D., Biagini, G., Jones, R. S. & Avoli, M. 2008. The pilocarpine model of temporal lobe epilepsy. J Neurosci Methods, 172, 143-57. DOI: 10.1016/j.jneumeth.2008.04.019.
Davis, W. M. & Hatoum, N. S. 1980. Synergism of the toxicity of physostigmine and neostigmine by lithium or by a reserpine-like agent (Ro4-1284). Toxicology, 17, 1-7. DOI: 10.1016/0300-483x(80)90021-9.
Greget, R., Dadak, S., Barbier, L., Lauga, F., Linossier-Pierre, S., Pernot, F., Legendre, A., Ambert, N., Bouteiller, J. M., Dorandeu, F., Bischoff, S., Baudry, M., Fagni, L. & Moussaoui, S. 2016. Modeling and simulation of organophosphate-induced neurotoxicity: Prediction and validation by experimental studies. NeuroToxicology, 54, 140-152. DOI: 10.1016/j.neuro.2016.04.013.
Hamilton, S. E., Loose, M. D., Qi, M., Levey, A. I., Hille, B., McKnight, G. S., Idzerda, R. L. & Nathanson, N. M. 1997. Disruption of the m1 receptor gene ablates muscarinic receptor-dependent M current regulation and seizure activity in mice. Proceedings of the National Academy of Sciences, 94, 13311-13316. DOI: 10.1073/pnas.94.24.13311.
Harrison, P. K., Sheridan, R. D., Green, A. C., Scott, I. R. & Tattersall, J. E. H. 2004. A guinea pig hippocampal slice model of organophosphate-induced seizure activity. Journal of Pharmacology and Experimental Therapeutics, 310, 678-686. DOI: 10.1124/jpet.104.065433.
Kandel, E., Schwartz, J., Jessell, T., Siegelbaum, S. & Hudspeth, A. J. 2013. Modulation of Synaptic Transmission: Second Messengers. Principles of Neural Science, Fifth Edition. Blacklick, United States: McGraw-Hill Publishing.
Marrion, N. V. 1997. Control of M-current. Annu Rev Physiol, 59, 483-504. DOI: 10.1146/annurev.physiol.59.1.483.
Mergenthal, A., Bouteiller, J.-M. C., Yu, G. J. & Berger, T. W. 2020. A Computational Model of the Cholinergic Modulation of CA1 Pyramidal Cell Activity. Frontiers in Computational Neuroscience, 14. DOI: 10.3389/fncom.2020.00075.
Meurs, A., Clinckers, R., Ebinger, G., Michotte, Y. & Smolders, I. 2008. Seizure activity and changes in hippocampal extracellular glutamate, GABA, dopamine and serotonin. Epilepsy Res, 78, 50-9. DOI: 10.1016/j.eplepsyres.2007.10.007.
Miller, S. L. 2015. The Efficacy of LY293558 in Blocking Seizures and Associated Morphological, and Behavioral Alterations Induced by Soman in Immature Male Rats and the Role of the M1 Muscarinic Acetylcholine Receptor in Organophosphate Induced Seizures. Doctor of philosophy in the neuroscience graduate program Doctoral dissertation, Uniformed Services University.
Reddy, D. S., Zaayman, M., Kuruba, R. & Wu, X. 2021. Comparative profile of refractory status epilepticus models following exposure of cholinergic agents pilocarpine, DFP, and soman. Neuropharmacology, 191, 108571. DOI: 10.1016/j.neuropharm.2021.108571.
Sparenborg, S., Brennecke, L. H., Jaax, N. K. & Braitman, D. J. 1992. Dizocilpine (MK-801) arrests status epilepticus and prevents brain damage induced by soman. Neuropharmacology, 31, 357-68. DOI: 10.1016/0028-3908(92)90068-z.
Sykes, D. A., Dowling, M. R. & Charlton, S. J. 2009. Exploring the mechanism of agonist efficacy: A relationship between efficacy and agonist dissociation rate at the muscarinic M3 receptor. Molecular Pharmacology, 76, 543-551. DOI: 10.1124/mol.108.054452.
Tetz, L. M., Rezk, P. E., Ratcliffe, R. H., Gordon, R. K., Steele, K. E. & Nambiar, M. P. 2006. Development of a rat pilocarpine model of seizure/status epilepticus that mimics chemical warfare nerve agent exposure. Toxicol Ind Health, 22, 255-66. DOI: 10.1191/0748233706th268oa.
Turski, W. A., Czuczwar, S. J., Kleinrok, Z. & Turski, L. 1983. Cholinomimetics produce seizures and brain damage in rats. Experientia, 39, 1408-11. DOI: 10.1007/bf01990130.